MNXR163305: Dagpf160204tg

Reaction: Diacylglycerol(plasmodium,C16:0,C20:4) [side 1] = Diacylglycerol(plasmodium,C16:0,C20:4) [side 2]
Mass and charge balanced. Transport between compartments.
Compounds:
- Diacylglycerol(plasmodium,C16:0,C20:4) (MNXM1092767; biggM:dag_pf_16_0_20_4)

The same reaction in each source database:
- BiGG dag_pf_16_0_20_4tg (Dagpf160204tg): Diacylglycerol(plasmodium,C16:0,C20:4) [Golgi] = Diacylglycerol(plasmodium,C16:0,C20:4) [cytosol]
